# Mesoderm
Organism: Homo sapiens
Source: PanglaoDB, germ layer

Members (2959):
1. A2APA5, A3FIN4, A4GALT, AARD, ABCA1, ABCA13, ABCA3, ABCB1, ABCB4, ABCB9, ABCC2, ABCC4, ABCC9, ABCG2, ABCG8, ABHD2, ABI3, ACADSB, ACADVL, ACAN, ACE, ACER2, ACER3, ACHE, ACKR1, ACKR3, ACO2, ACP5, ACR, ACSBG1, ACSL1, ACSM2A, ACSM2B, ACSS2, ACTA1, ACTA2, ACTC1, ACTG2, ACTN1, ACTN2, ACTN3, ACTRT2, ACVR1C, ACVRL1, ACYP1, ADA2, ADAM10, ADAM12, ADAM19, ADAM21
2. ADAM28, ADAM30, ADAM32, ADAM33, ADAM8, ADAMDEC1, ADAMTS1, ADAMTS10, ADAMTS13, ADAMTS14, ADAMTS5, ADAMTS9, ADAMTSL4, ADCY1, ADGRD1, ADGRE1, ADGRE5, ADGRF5, ADGRG1, ADGRG3, ADGRG5, ADGRL2, ADGRL4, ADH1A, ADH7, ADIPOQ, ADIPOR1, ADIPOR2, ADIRF, ADM, ADM2, ADORA2A, ADORA2B, ADORA3, ADPGK, ADPRHL1, ADRB1, ADRB2, ADRB3, AGER, AGPAT1, AGR2, AGRP, AGT, AGXT2, AHNAK2, AHR, AHSG, AHSP, AIF1
3. AIF1L, AIM2, AJUBA, AK4, AKAP12, AKAP4, AKT1, AKT2, ALAD, ALAS2, ALCAM, ALDH1A1, ALDH1A3, ALDH2, ALKBH7, ALOX12, ALOX15, ALOX5, ALOX5AP, ALPK3, ALPL, AMH, AMHR2, AMIGO2, AMOTL2, AMPD1, ANGPT1, ANGPT2, ANGPT4, ANGPTL2, ANGPTL4, ANKRD1, ANKRD2, ANKRD7, ANLN, ANO1, ANPEP, ANXA1, ANXA11, ANXA8, AOAH, AOC3, AP1S3, APBB1IP, APC, APELA, APH1B, APLN, APLNR, APOA1
4. APOBEC3A, APOC1, APOE, APOL6, APOLD1, APPL2, AQP1, AQP11, AQP2, AQP3, AQP4, AQP5, AQP6, AQP7, AQP9, AR, ARAP1, ARAP3, ARC, ARG1, ARG2, ARHGAP10, ARHGAP15, ARHGAP24, ARHGAP26, ARHGAP45, ARHGAP9, ARHGDIB, ARHGEF1, ARHGEF15, ARID3A, ARID5A, ARID5B, ARL11, ARL4D, ARMCX3, ARNT, ART3, ARVCF, ASB2, ASB5, ASCL3, ASL, ASNS, ASPM, ASPN, ASPRV1, ASS1, ATF4, ATL2
5. ATL3, ATOH1, ATP13A5, ATP2A2, ATP2A3, ATP5MK, ATP6V0D2, ATP6V1B1, ATP6V1C2, ATP6V1G3, ATP8A1, ATRX, ATXN8OS, AURKB, AVPI1, AVPR1A, AVPR2, AXL, AZGP1, AZU1, B2KG20, B2RUI1, B3GAT1, B4GALNT1, BAALC, BACE1, BACE2, BACH2, BANK1, BARX2, BATF3, BBS10, BCAM, BCAR3, BCAT1, BCAT2, BCL11A, BCL11B, BCL2, BCL2L14, BCL3, BCL6, BCL7A, BDKRB1, BDNF, BDP1, BEND5, BGLAP, BGN, BHLHA15
6. BHMT, BIN2, BIRC2, BIRC3, BIRC5, BLK, BLNK, BMI1, BMP1, BMP2, BMP4, BMP5, BMP6, BMP7, BMPR2, BMX, BNC2, BNIP3, BOK, BPGM, BRAF, BRCA1, BST1, BST2, BTK, BTLA, BTN1A1, BTN2A2, BTN3A1, BTNL9, C0HKE8, C1QA, C1QB, C1QC, C1QTNF1, C1S, C1orf54, C2, C2orf88, C3, C3AR1, C5AR1, C7, CA2, CA3, CABLES1, CABS1, CACNA1D, CACNG5, CADM1
7. CALB1, CALB2, CALCA, CALCR, CALCRL, CALD1, CALML5, CAMK2D, CAMK4, CAMP, CAPN1, CAPZA3, CARD10, CARD6, CASQ2, CASR, CASZ1, CATSPERZ, CAV1, CAV3, CAVIN1, CAVIN2, CBY2, CCDC141, CCDC30, CCDC54, CCDC91, CCL11, CCL14, CCL17, CCL19, CCL2, CCL20, CCL22, CCL23, CCL24, CCL3, CCL4, CCL4L1, CCL5, CCL7, CCN2, CCN3, CCN4, CCN5, CCNA2, CCNB1, CCR1, CCR10, CCR2
8. CCR3, CCR4, CCR5, CCR6, CCR7, CCR8, CCR9, CCRL2, CD109, CD14, CD160, CD163, CD163L1, CD177, CD180, CD19, CD1A, CD1B, CD1C, CD2, CD200, CD200R1, CD207, CD209, CD22, CD226, CD24, CD244, CD247, CD248, CD27, CD274, CD28, CD2AP, CD300A, CD300E, CD300LG, CD33, CD34, CD36, CD37, CD38, CD3D, CD3E, CD3G, CD4, CD40, CD40LG, CD44, CD46
9. CD47, CD48, CD5, CD52, CD55, CD59, CD5L, CD6, CD68, CD69, CD7, CD70, CD72, CD74, CD79A, CD79B, CD80, CD81, CD82, CD83, CD84, CD86, CD8A, CD8B, CD9, CD93, CD99, CDC42BPA, CDC42BPB, CDCP1, CDH1, CDH11, CDH13, CDH15, CDH16, CDH2, CDH3, CDH5, CDH6, CDH9, CDKL1, CDKN1C, CDKN2A, CDKN2D, CDKN3, CDO1, CDON, CDRT4, CEACAM1, CEACAM5
10. CEACAM8, CEBPA, CEBPB, CELA1, CELSR2, CENPA, CENPF, CERK, CETN1, CFD, CFP, CFTR, CGA, CHAD, CHEK1, CHGA, CHIT1, CHKA, CHODL, CHST1, CHST12, CHSY1, CIB1, CIDEA, CIDEC, CILP, CIMIP4, CITED1, CITED4, CKAP2, CKAP2L, CKAP4, CKB, CKM, CKMT2, CLCNKA, CLCNKB, CLDN1, CLDN10, CLDN11, CLDN16, CLDN19, CLDN2, CLDN4, CLDN5, CLDN8, CLEC10A, CLEC12A, CLEC14A, CLEC1A
11. CLEC1B, CLEC2D, CLEC3B, CLEC4C, CLEC4D, CLEC4E, CLEC4F, CLEC4G, CLEC7A, CLEC9A, CLIC3, CLIC4, CLIC5, CLOCK, CLTRN, CLU, CMA1, CMAHP, CMKLR1, CNGB1, CNN1, CNR2, COBL, COBLL1, COG7, COL10A1, COL11A1, COL11A2, COL12A1, COL13A1, COL14A1, COL15A1, COL18A1, COL1A1, COL1A2, COL2A1, COL3A1, COL4A1, COL4A3, COL4A4, COL4A5, COL5A1, COL5A2, COL5A3, COL6A1, COL6A2, COL6A3, COL7A1, COL8A1, COL9A1
12. COL9A3, COLEC11, COMP, COPZ2, CORO2B, CORO6, COX4I2, COX6B2, COX7B2, COX8C, CPA1, CPA3, CPM, CPPED1, CPQ, CPT1A, CPT1B, CPXM1, CR2, CRABP1, CRACR2B, CRB2, CREB3L1, CREB3L2, CREB3L4, CREB5, CRELD2, CREM, CRH, CRHBP, CRHR1, CRISP2, CRLF2, CRLS1, CRP, CRTAC1, CRYBA1, CRYL1, CSF1R, CSF2, CSF2RB, CSF3R, CSN1S1, CSN2, CSN3, CSPG4, CSRNP1, CSRP3, CST7, CST8
13. CST9, CSTA, CSTB, CTHRC1, CTLA4, CTNNAL1, CTNNB1, CTNS, CTSA, CTSE, CTSG, CTSK, CTSS, CTSW, CUX2, CWH43, CX3CL1, CX3CR1, CXCL1, CXCL10, CXCL12, CXCL14, CXCL16, CXCL17, CXCL2, CXCL3, CXCL8, CXCR1, CXCR2, CXCR3, CXCR4, CXCR5, CXCR6, CYBB, CYCS, CYGB, CYP11A1, CYP11B2, CYP17A1, CYP19A1, CYP1B1, CYP24A1, CYP26B1, CYP27A1, CYP27B1, CYP2E1, CYP2U1, CYP4B1, CYSLTR1, CYTH3
14. CYTH4, CYTIP, CYTL1, DAB2, DACH1, DAPP1, DAZL, DCAF12, DCLK3, DCN, DCSTAMP, DCT, DDC, DDR2, DDX4, DEFA1B, DEFA3, DEFB1, DEFB103B, DEFB119, DENND5B, DEPTOR, DERL3, DES, DGAT2, DGKA, DGKI, DHCR7, DHH, DIABLO, DIAPH2, DKK1, DKK3, DKKL1, DLK1, DLL1, DLL4, DLX5, DMBT1, DMC1, DMD, DMKN, DMPK, DMRT1, DMRT2, DMRTB1, DNAAF1, DNAH6, DNAJB3, DNASE1L3
15. DNASE2B, DNM3, DNMT3B, DNPH1, DNTT, DOC2B, DOCK1, DOCK2, DOCK5, DOCK8, DOK2, DOK3, DPEP1, DPP4, DPP7, DPT, DRAM1, DSC3, DSG2, DSG4, DUSP1, DUSP2, DUSP23, DUSP4, DUSP5, DYNC2I1, DYNLT1, DYRK1A, DYSF, E2F8, EAF2, EBF1, EBF2, ECE1, ECM1, ECSCR, ECT2, EDEM1, EDEM2, EDN1, EDN3, EDNRA, EDNRB, EDRF1, EFEMP1, EFNB1, EFNB2, EGF, EGFL6, EGFL7
16. EGFR, EGLN3, EGR1, EGR3, EGR4, EHD2, EHD3, EHD4, EHF, ELANE, ELF1, ELF3, ELK3, ELN, ELOVL3, EMC2, EMC7, EMCN, EMID1, EMILIN1, EMILIN2, EMP1, EMX1, EN1, ENAH, ENC1, ENG, ENO2, ENO3, ENPEP, ENPP1, ENPP3, ENPP4, ENPP5, ENTPD1, ENTPD2, EPAS1, EPB41, EPB41L2, EPB41L5, EPB42, EPCAM, EPDR1, EPHB1, EPHB4, EPHX1, EPHX2, EPOR, EPS8, EPSTI1
17. EPX, ERBB2, ERCC1, ERG, ERMAP, ERN1, ERO1A, ESAM, ESM1, ESR1, ESRRG, ESYT3, ETF1, ETS1, ETV2, ETV6, EXO1, EXOC3L1, EXT1, EYA1, F11R, F13A1, F2R, F2RL1, F5, F7, F8, FABP4, FABP9, FADS1, FADS2, FAH, FAM110A, FAM167B, FAM229A, FAP, FAR2, FAS, FASLG, FAT1, FBLN2, FBLN5, FBLN7, FBN1, FBP1, FBXO32, FBXO33, FBXO9, FCER1A, FCER2
18. FCGR1A, FCGR2A, FCGR2B, FCGR3A, FCGR3B, FCHSD2, FCMR, FCN1, FCN2, FCN3, FCRL2, FCRLA, FECH, FERMT1, FERMT3, FFAR1, FFAR2, FFAR3, FGA, FGD2, FGD5, FGF1, FGF10, FGF18, FGF2, FGF23, FGF5, FGF7, FGFBP2, FGFR1, FGFR2, FGFR4, FGL2, FGR, FHL1, FHL2, FHL5, FIBIN, FILIP1L, FKBP10, FKBP11, FKBP5, FKBP6, FKBP7, FLG, FLI1, FLNA, FLNC, FLT1, FLT3
19. FLT4, FMNL1, FMO1, FMO2, FMO5, FMOD, FN1, FOLR1, FOLR2, FOSB, FOSL2, FOXA1, FOXC1, FOXC2, FOXD1, FOXF1, FOXF2, FOXI1, FOXK1, FOXL2, FOXN4, FOXO1, FOXP1, FOXP3, FOXP4, FOXQ1, FPR1, FRAS1, FRK, FRZB, FSHR, FST, FSTL1, FTL, FUT4, FUT9, FXYD2, FXYD3, FXYD4, FZD1, FZD4, FZD6, FZD7, G0S2, G6PC1, G6PD, GABBR1, GABRP, GADD45B, GAL
20. GALNT5, GALNT6, GALNTL5, GAMT, GAPDH, GAPDHS, GARIN5A, GAS6, GASK1B, GATA1, GATA2, GATA3, GATA4, GATA5, GATA6, GBA2, GBP1, GBP2, GC, GCDH, GCLC, GCNA, GDA, GDF10, GDF15, GDNF, GDPD3, GEM, GFAP, GFI1, GFI1B, GGH, GGNBP1, GGT1, GH1, GHR, GHSR, GIMAP1, GIMAP2, GIMAP4, GIMAP5, GJA1, GJA4, GJA5, GJB1, GJB2, GJB3, GJC1, GJD2, GKAP1
21. GLI1, GLI3, GLYAT, GLYCAM1, GNAI1, GNAZ, GNB4, GNG11, GNG13, GNG7, GNGT2, GNL3, GNLY, GOLIM4, GOLPH3, GP1BA, GP1BB, GP2, GP5, GP9, GPA33, GPC4, GPER1, GPIHBP1, GPM6A, GPNMB, GPR132, GPR171, GPR18, GPR182, GPR183, GPR25, GPR34, GPR37L1, GPR55, GPR68, GPRC5A, GPRC5B, GPRC6A, GPX1, GRAP2, GREM1, GRIK2, GRM6, GRM8, GRSF1, GRWD1, GSC, GSG1, GSN
22. GSTA2, GSTA3, GSTM3, GSTM5, GSTT1, GSTT4, GSTZ1, GTSF1, GUCA2A, GULP1, GUSBP11, GXYLT2, GYPA, GYPB, GYPC, GZMA, GZMB, GZMH, GZMK, GZMM, H1-3, H1-7, H1-9P, H2AB1, H2AC4, H2AC6, H2AX, H2AZ1, H2BC12, H2BC7, H3C11, H6PD, HAAO, HAMP, HAND1, HAND2, HAPLN1, HAS1, HAS2, HASPIN, HAVCR1, HAVCR2, HBA2, HBB, HBD, HBEGF, HBG1, HBG2, HBM, HCK
23. HDC, HEBP2, HEMGN, HEPACAM2, HES1, HES5, HEXA, HEXIM1, HEY1, HEY2, HEYL, HFE, HGD, HGF, HHEX, HHIP, HIF1A, HIGD1B, HILPDA, HIRIP3, HJURP, HLA-A, HLA-B, HLA-C, HLA-DMA, HLA-DMB, HLA-DOB, HLA-DPA1, HLA-DPB1, HLA-DQA1, HLA-DQA2, HLA-DQB1, HLA-DQB2, HLA-DRA, HLA-DRB1, HLA-DRB5, HLF, HLX, HMBOX1, HMBS, HMGA1, HMGB2, HMGB3, HMGB4, HMMR, HMOX1, HNF4A, HNMT, HOOK1, HOPX
24. HOXB5, HOXC10, HOXC13, HOXC4, HOXC6, HOXC8, HOXC9, HOXD8, HP, HPGD, HPGDS, HRH1, HS2ST1, HS3ST1, HS3ST3A1, HS6ST2, HSD11B1, HSD11B2, HSD17B1, HSD17B3, HSD3B1, HSPA13, HSPA2, HSPB1, HSPB6, HSPB7, HSPB8, HSPB9, HSPBAP1, HSPG2, HTATSF1, HTR1B, HTRA1, HTRA2, HVCN1, HYAL2, I7HJS4, IBSP, ICAM1, ICAM2, ICAM3, ICOS, ID1, ID2, ID3, IDO1, IDS, IFI16, IFI27, IFI30
25. IFIT1, IFIT3, IFITM1, IFITM3, IFNA10, IFNAR2, IFNG, IGBP1, IGF1, IGF2, IGFBP3, IGFBP5, IGFBP6, IGFBP7, IGHA1, IGHA2, IGHD, IGHE, IGHG1, IGHG2, IGHG3, IGHG4, IGHM, IGKC, IGLC1, IGLC2, IGLC3, IGLC7, IGLL1, IGLV1-36, IGLV1-40, IGLV1-44, IGLV1-47, IGLV1-50, IGLV1-51, IGLV10-54, IGLV11-55, IGLV3-1, IHH, IKZF1, IKZF2, IL10, IL10RA, IL11RA, IL12RB1, IL12RB2, IL13, IL13RA1, IL16, IL17A
26. IL17F, IL17RA, IL17RB, IL17RE, IL18R1, IL1A, IL1B, IL1R1, IL1R2, IL1RL1, IL1RN, IL2, IL21, IL21R, IL22, IL24, IL2RA, IL2RB, IL2RG, IL32, IL33, IL34, IL3RA, IL4, IL4R, IL5, IL5RA, IL6, IL6R, IL7, IL7R, IL9, ILDR2, ILK, INCENP, INF2, INHA, INHBA, INHBB, INMT, INPP4B, INSL3, INSR, INSRR, INTS6, IQCF1, IQCF3, IQGAP2, IQSEC1, IRAG1
27. IRAG2, IRAK3, IRF2, IRF3, IRF4, IRF5, IRF6, IRF7, IRF8, IRGC, IRX2, IRX3, ISL1, ITGA1, ITGA2, ITGA2B, ITGA3, ITGA4, ITGA5, ITGA6, ITGA7, ITGA8, ITGA9, ITGAE, ITGAL, ITGAM, ITGAV, ITGAX, ITGB1, ITGB2, ITGB3, ITGB4, ITGB5, ITGB6, ITGB7, ITGB8, ITGBL1, ITIH5, ITK, ITM2C, ITPR2, ITPR3, ITPRID2, IVL, IZUMO1R, JAG1, JAKMIP1, JAML, JAZF1, JCHAIN
28. JPH2, JUNB, KANK1, KAT2B, KAZALD1, KCNA3, KCNAB1, KCNE1, KCNE3, KCNG2, KCNJ1, KCNJ16, KCNJ8, KCNK3, KCNMA1, KCNMB1, KCNN4, KCNT1, KDELR3, KDM3A, KDR, KEL, KHK, KIF15, KIF1C, KIF20B, KIF23, KIF2B, KIF5B, KIR2DL1, KIR3DL1, KISS1, KIT, KITLG, KL, KLC2, KLF1, KLF2, KLF4, KLF5, KLF6, KLF9, KLHDC4, KLHL3, KLHL6, KLK1, KLK10, KLK3, KLK8, KLRB1
29. KLRC1, KLRC2, KLRD1, KLRF1, KLRG1, KLRK1, KMO, KMT5A, KNL1, KPNA4, KPRP, KRT1, KRT10, KRT13, KRT14, KRT15, KRT16, KRT17, KRT18, KRT19, KRT2, KRT20, KRT23, KRT3, KRT36, KRT37, KRT4, KRT5, KRT6A, KRT6B, KRT7, KRT72, KRT8, KRT81, KRT84, KRT86, L1CAM, LAG3, LAIR1, LAIR2, LAMA2, LAMA3, LAMA5, LAMB1, LAMB2, LAMB3, LAMC1, LAMC2, LAMC3, LAMP3
30. LAMP5, LAPTM5, LARP1B, LAT, LATS2, LBP, LCK, LCN2, LDB1, LDB3, LDHC, LEF1, LELP1, LEP, LGALS12, LGALS3, LGALS4, LGALS7B, LGALS8, LGR6, LHCGR, LHFPL6, LHX1, LHX8, LIF, LIFR, LILRA4, LILRA5, LILRB1, LILRB2, LILRB4, LIMA1, LIME1, LINC00926, LIPF, LIPG, LMCD1, LMNB1, LMO2, LMO7, LMOD1, LMX1B, LOX, LOXL2, LPCAT2, LPIN1, LRATD1, LRG1, LRP1, LRP2
31. LRP4, LRP5, LRP8, LRRC18, LRRC32, LRRC46, LRRC49, LRRC57, LRRC66, LRRK1, LRRN4, LSAMP, LSR, LST1, LTA, LTA4H, LTB, LTB4R, LTBR, LTC4S, LTF, LUC7L2, LUM, LY6D, LY6E, LY75, LY86, LYL1, LYN, LYPD8, LYST, LYVE1, LYZ, MACROH2A1, MADCAM1, MAEL, MAF, MAFB, MAFF, MAFG, MAGEA4, MAGED1, MAGI2, MALL, MAN1A1, MANEA, MAOB, MAP3K2, MAP3K20, MAP3K7CL
32. MAP3K8, MAPK14, MAPT, MARCHF1, MARCHF11, MARCO, MARVELD1, MAST1, MATK, MATN1, MATN3, MB, MBD2, MBL2, MBOAT1, MC1R, MC2R, MCAM, MCEMP1, MCTP2, MDFI, MDK, MDN1, ME1, ME2, MECOM, MEDAG, MEF2A, MEF2B, MEF2C, MEF2D, MEFV, MEIG1, MEIS1, MEIS2, MEN1, MEOX1, MEOX2, MEP1A, MERTK, MESP1, MEST, MET, METRN, METRNL, METTL5, MFAP5, MFGE8, MFN2, MFSD2A
33. MFSD2B, MGLL, MGMT, MGP, MGST1, MGST2, MHRT, MIA, MIB1, MICAL2, MICAL3, MILR1, MIOX, MIR22HG, MITF, MKI67, MLANA, MLF1, MLH3, MLPH, MME, MMP1, MMP12, MMP13, MMP14, MMP2, MMP23B, MMP3, MMP7, MMP8, MMP9, MMRN1, MMRN2, MNDA, MORN5, MOV10L1, MPIG6B, MPL, MPO, MPP1, MPZL1, MRC1, MRGPRX1, MRGPRX2, MRO, MROH7, MRPL14, MRTFB, MS4A1, MS4A2
34. MS4A3, MS4A4A, MS4A5, MS4A6A, MS4A7, MSH5, MSI1, MSLN, MSR1, MSRB3, MSTN, MSX1, MT1E, MT1L, MT1X, MT2A, MTTP, MUC1, MUC13, MUC16, MUC17, MUC20, MUC3A, MUC4, MUC5AC, MUC5B, MUSK, MUSTN1, MX1, MXRA8, MYADM, MYB, MYBPC3, MYCN, MYCT1, MYD88, MYF5, MYF6, MYH1, MYH11, MYH14, MYH4, MYH6, MYH7, MYH7B, MYH8, MYL1, MYL11, MYL2, MYL3
35. MYL4, MYL7, MYL9, MYLIP, MYLK, MYLK4, MYO1B, MYO1C, MYO1D, MYO1E, MYO1G, MYOC, MYOD1, MYOG, MYOM1, MYOM2, MYOZ1, MYOZ2, MZB1, Mgu, NAAA, NABP1, NAPSA, NAT1, NBR1, NCAM1, NCEH1, NCF1, NCOA2, NCOA4, NCOR2, NCR1, NCR3, NCS1, NDST2, NDUFA4L2, NEB, NEBL, NEDD9, NEFM, NEK6, NEO1, NEXN, NF2, NFAT5, NFATC1, NFATC2, NFE2, NFIL3, NFKB1
36. NFKB2, NFKBIZ, NGF, NGFR, NHERF2, NIBAN2, NIBAN3, NID1, NID2, NIPSNAP2, NKAIN4, NKD1, NKG7, NKX2-3, NKX2-5, NKX3-1, NLRP3, NMB, NMBR, NME4, NNMT, NOCT, NOD1, NOD2, NOG, NOS1, NOS3, NOSTRIN, NOTCH1, NOTCH2, NOTCH3, NOTCH4, NOX4, NOX5, NPHS1, NPHS2, NPIPB15, NPL, NPNT, NPPA, NPPB, NPPC, NPR1, NPR3, NPY, NQO1, NR1D1, NR1H2, NR1H3, NR2F6
37. NR3C1, NR3C2, NR4A1, NR4A2, NR4A3, NR5A2, NR6A1, NRG4, NRGN, NRP1, NRP2, NT5C3A, NT5E, NTN1, NTRK1, NUPR2, NUSAP1, NXF3, NXN, O08692, O09035, O35164, O35660, O35744, O35936, O55186, O70165, O88575, OAF, OAS1, OAS3, OBSCN, OCLN, ODF1, ODF2, OGDH, OGN, OGT, OIT3, OLFML1, OLFML2B, OLR1, ONECUT1, OPTN, OSBP2, OSBPL5, OSBPL8, OSCAR, OSGIN1, OSM
38. OSR1, OSR2, OST4, OTUB2, OTUD1, OXGR1, P00015, P01173, P01921, P04230, P04231, P04444, P04918, P05214, P05533, P06281, P06339, P06342, P06343, P06345, P06346, P08074, P08905, P0CW02, P0CW03, P12399, P13373, P13634, P14429, P14432, P14483, P15119, P16015, P17897, P18468, P18469, P19473, P20693, P20826, P20937, P21300, P21447, P21812, P26954, P27784, P27811, P27812, P27814, P28651, P2RX4
39. P2RX5, P2RX7, P2RY1, P2RY10, P2RY12, P2RY14, P2RY6, P33267, P35175, P35461, P3H3, P43430, P45376, P48772, P4HA1, P4HTM, P51670, P54615, P62810, P70675, P86547, P97805, PACSIN1, PADI2, PADI4, PALLD, PALMD, PAMR1, PAN3, PAPSS2, PAQR5, PARD3B, PARD6G, PARM1, PARN, PARP14, PARVB, PAWR, PAX2, PAX3, PAX5, PAX7, PBX1, PBX2, PBX3, PCAT19, PCBD1, PCDH12, PCDH15, PCDH7
40. PCK1, PCNA, PCOLCE2, PCP4L1, PCSK6, PCSK9, PDCD1, PDCD1LG2, PDCL2, PDE1A, PDE1C, PDE3A, PDE3B, PDE4D, PDE4DIP, PDE5A, PDE6B, PDE8A, PDGFB, PDGFD, PDGFRA, PDGFRB, PDIA5, PDK1, PDK3, PDLIM1, PDLIM5, PDPN, PDZD2, PDZD4, PDZK1, PDZK1IP1, PDZRN3, PECAM1, PEG3, PELI2, PENK, PER3, PERP, PF4, PFAS, PFKFB3, PFN1, PGAM1, PGAM2, PGK2, PGLYRP1, PGR, PHACTR1, PHEX
41. PHF13, PHF7, PHGR1, PI16, PI3, PIAS1, PIEZO1, PIEZO2, PIGR, PIGY, PIK3C2A, PIKFYVE, PILRA, PIP, PIP4K2A, PIP4K2C, PITX2, PIWIL2, PKD2, PKHD1, PKHD1L1, PKLR, PKN3, PKP1, PKP3, PLA2G4A, PLA2G7, PLA2R1, PLAAT5, PLAC8, PLAT, PLAU, PLAUR, PLBD1, PLCD4, PLCE1, PLD1, PLD2, PLEC, PLEK, PLEKHG5, PLEKHH2, PLEKHS1, PLET1, PLG, PLIN1, PLIN5, PLK3, PLN, PLOD2
42. PLP2, PLSCR1, PLTP, PLVAP, PLXDC2, PLXNA1, PMCH, PMEL, PML, PMPCB, PNMT, PNOC, PNPLA2, PNPO, PODXL, POLD4, POMC, POPDC2, POSTN, POU2AF1, POU4F3, POU5F1, PPARA, PPARD, PPARG, PPARGC1A, PPBP, PPDPF, PPIB, PPIC, PPL, PPP1R14A, PPP1R1B, PPP3R2, PRC1, PRDM1, PRDM16, PREX1, PRF1, PRG2, PRG3, PRG4, PRKAA2, PRKAR2B, PRKCA, PRKCB, PRKCD, PRKCH, PRKCQ, PRKN
43. PRLR, PRM1, PRM2, PRM3, PRND, PRNP, PROCR, PROK2, PROM1, PROS1, PROX1, PRRX1, PRTN3, PRXL2C, PSAP, PSCA, PSG2, PSTPIP1, PTCH1, PTCRA, PTGDR2, PTGDS, PTGER2, PTGES, PTGIR, PTGIS, PTGS1, PTGS2, PTH1R, PTHLH, PTK2, PTN, PTPN22, PTPRA, PTPRB, PTPRC, PTPRCAP, PTPRE, PTPRJ, PTPRO, PTPRS, PTX3, PVALB, PWWP3A, PXDC1, PXK, PXMP2, PXN, PYCARD, PYGM
44. PYGO2, PYHIN1, Q02862, Q3KNA1, Q3UG61, Q5UKY4, Q60651, Q60652, Q60654, Q60682, Q62401, Q64329, Q64444, Q6KAS7, Q70KL2, Q78JN3, Q80SW5, Q80TS5, Q80ZE3, Q8BTE6, Q8BZ89, Q8CG16, Q8CI85, Q8CJ91, Q8CJC7, Q8K023, Q8K426, Q8K4K1, Q8VCA0, Q8VD98, Q91WP6, Q91WW2, Q91WW4, Q91ZC6, Q91ZE5, Q91ZX1, Q920G3, Q99J94, Q99JB4, Q99MI6, Q99MV2, Q99N05, Q99N09, Q9CQK8, Q9D0T7, Q9D154, Q9D6N1, Q9DAC0, Q9DAN8, Q9DAR1
45. Q9DCY0, Q9EP95, Q9EP96, Q9ERQ3, Q9JHY4, Q9JJL0, Q9JKE1, Q9JKF4, Q9QX15, Q9QXE4, Q9QYS9, Q9QZ15, Q9QZA0, Q9WU67, Q9Z0I6, Q9Z0S4, Q9Z2F2, QSOX1, RAB13, RAB20, RAB27B, RAB30, RAB38, RAB3B, RAB7B, RAI14, RALGPS2, RAMP3, RAP1B, RAPGEF2, RAPGEF6, RARRES1, RARRES2, RASD1, RASGRP2, RASGRP3, RASIP1, RASL11A, RASL12, RBAKDN, RBFOX1, RBM20, RBM24, RBM38, RBP4, RBP7, RBPJ, RBPMS2, RDH12, REL
46. RELB, REM1, REN, RETN, RGCC, RGS1, RGS13, RGS18, RGS2, RGS5, RHAG, RHBG, RHCG, RHD, RHOC, RHOH, RHPN1, RIOK2, RIPK3, RIPK4, RLN1, RLN2, RLN3, RNASE1, RNASE2, RNASE3, RNASE6, RND1, RNF128, RNF151, RNF180, RNF182, RNF186, RNF39, ROBO4, ROCK1, ROPN1, ROPN1L, ROR1, RORA, RORC, RPRM, RRAD, RSAD2, RSBN1L, RSPH1, RSPO1, RSPO3, RTL8B, RUNX1
47. RUNX2, RUNX3, RUVBL1, RXRB, RYR1, RYR2, S100A10, S100A12, S100A13, S100A14, S100A4, S100A7, S100A8, S100A9, S100B, S1PR1, S1PR4, SALL1, SAMD3, SAMSN1, SAT2, SATB1, SBSN, SCARA5, SCARB1, SCARF1, SCD, SCGB1A1, SCGB3A1, SCIMP, SCIN, SCNN1A, SCNN1B, SCNN1D, SCNN1G, SCP2D1, SCRG1, SCRIB, SCX, SDC1, SDC3, SEC23B, SEC24D, SEC61A1, SELE, SELENBP1, SELENOP, SELL, SELP, SELPLG
48. SEMA3D, SEMA3E, SEMA3G, SEMA4A, SEMA4D, SEMA5B, SEMA6D, SEMA7A, SEPTIN1, SEPTIN6, SERINC2, SERPINA1, SERPINB1, SERPINB10, SERPINB5, SERPINB9, SERPINE1, SERPINE2, SERPINF1, SERPINF2, SERPING1, SERPINH1, SFN, SFRP2, SFRP4, SFRP5, SGCE, SGK1, SGMS2, SGPL1, SGPP1, SH2D1A, SH2D2A, SH2D4A, SH3BGR, SH3BGRL, SH3BGRL2, SH3RF2, SHBG, SHE, SHOX, SI, SIGLEC1, SIGLEC10, SIGLEC6, SIGLEC7, SIGLEC8, SIK1, SIRPA, SIRT3
49. SIRT7, SIT1, SIX1, SIX2, SIX4, SKAP1, SLA, SLAMF1, SLAMF6, SLAMF7, SLAMF8, SLAMF9, SLC11A1, SLC11A2, SLC12A1, SLC12A2, SLC12A3, SLC13A1, SLC13A3, SLC13A4, SLC14A1, SLC14A2, SLC15A3, SLC15A4, SLC16A2, SLC16A3, SLC16A7, SLC16A9, SLC17A1, SLC17A3, SLC17A9, SLC18A1, SLC18A2, SLC19A1, SLC1A5, SLC22A1, SLC22A12, SLC22A13, SLC22A6, SLC22A7, SLC22A8, SLC23A2, SLC23A3, SLC25A31, SLC25A37, SLC25A39, SLC25A48, SLC26A11, SLC26A3, SLC26A4
50. SLC26A8, SLC29A1, SLC2A1, SLC2A3, SLC2A4, SLC2A9, SLC30A2, SLC31A1, SLC31A2, SLC34A1, SLC36A2, SLC37A2, SLC38A11, SLC38A3, SLC38A5, SLC39A14, SLC40A1, SLC43A2, SLC45A2, SLC45A3, SLC46A2, SLC47A1, SLC4A1, SLC4A4, SLC4A8, SLC5A1, SLC5A12, SLC5A2, SLC5A8, SLC6A13, SLC6A18, SLC6A19, SLC6A4, SLC6A6, SLC7A13, SLC7A5, SLC7A7, SLC8A1, SLC9A4, SLC9A7, SLC9A8, SLCO1C1, SLCO2B1, SLFNL1, SLK, SLN, SLURP1, SMAD4, SMAD6, SMAP2
51. SMARCA1, SMARCA5, SMARCD3, SMC1B, SMCP, SMIM24, SMIM3, SMO, SMOC1, SMOC2, SMOX, SMPD1, SMPX, SMTN, SNAP25, SNAPIN, SNCA, SNCAIP, SNCG, SNED1, SNHG18, SNX10, SNX20, SOCS1, SOCS2, SOCS3, SOD3, SOHLH1, SORBS2, SORD, SORL1, SOST, SOSTDC1, SOX18, SOX2, SOX6, SOX7, SOX8, SOX9, SP100, SP140, SP7, SPA17, SPAG4, SPAG6, SPARC, SPARCL1, SPATA12, SPATA18, SPATA19
52. SPATA20, SPATA24, SPATA3, SPATA33, SPATA4, SPATA46, SPCS3, SPDEF, SPEG, SPHK1, SPI1, SPIB, SPIC, SPINK2, SPN, SPNS2, SPON2, SPP1, SPRED1, SPRR1A, SPRR1B, SPRY1, SPSB1, SPTSSB, SPZ1, SQOR, SRD5A2, SRGAP1, SRGN, SRPX, SRSF4, SRXN1, SSPN, SSR4, ST14, ST3GAL1, ST6GAL1, ST6GALNAC3, ST6GALNAC4, ST6GALNAC5, STAB1, STAB2, STAG3, STAP1, STAR, STARD13, STARD5, STAT1, STAT3, STAT6
53. STC1, STEAP4, STIM1, STK32B, STK40, STMN1, STRA8, STRN, STX11, STX1A, STXBP6, STYK1, SULF1, SULT1A1, SULT1E1, SUPT3H, SWAP70, SYAP1, SYCN, SYCP1, SYCP2, SYCP3, SYK, SYNPO, SYP, SYT3, SYT7, TAC1, TACSTD2, TAF7, TAF7L, TAGLN, TAL1, TAMALIN, TAS1R3, TBC1D10C, TBCK, TBX1, TBX18, TBX20, TBX21, TBX3, TBX4, TCAP, TCF15, TCF21, TCF4, TCF7, TCF7L1, TCL1A
54. TCP11, TDRD5, TEC, TEK, TEKT1, TENT5C, TESMIN, TET2, TEX101, TEX15, TEX35, TF, TFAP2A, TFAP2C, TFCP2L1, TFE3, TFF2, TFF3, TFR2, TFRC, TGFB1, TGFB2, TGFBI, TGFBR1, TGFBR2, TGIF1, TGM1, TGM5, TH, THBD, THBS1, THBS2, THBS4, THRA, THRB, THRSP, THSD1, THSD7A, THY1, TIAM2, TIE1, TIMD4, TIMP1, TIMP3, TLR1, TLR2, TLR3, TLR4, TLR5, TLR6
55. TLR7, TLR9, TM4SF1, TM4SF20, TMCC2, TMCO2, TMCO5A, TMEM100, TMEM106A, TMEM117, TMEM14A, TMEM156, TMEM178A, TMEM184A, TMEM184B, TMEM213, TMEM229A, TMEM247, TMEM26, TMEM45B, TMEM50B, TMEM52B, TMEM53, TMEM86A, TMEM98, TMOD4, TMTC1, TMTC2, TNC, TNF, TNFAIP2, TNFAIP3, TNFRSF10A, TNFRSF11A, TNFRSF11B, TNFRSF12A, TNFRSF13B, TNFRSF13C, TNFRSF14, TNFRSF17, TNFRSF18, TNFRSF19, TNFRSF1B, TNFRSF21, TNFRSF4, TNFRSF8, TNFRSF9, TNFSF10, TNFSF11, TNFSF13B
56. TNFSF14, TNFSF4, TNFSF8, TNNC1, TNNC2, TNNI1, TNNI2, TNNI3, TNNT1, TNNT2, TNNT3, TNP1, TNP2, TNS1, TNS2, TNXB, TOB1, TOP2A, TOX3, TP63, TP73, TPH1, TPH2, TPM1, TPM2, TPM4, TPPP2, TPSAB1, TPSB2, TPSG1, TRAC, TRADD, TRAF1, TRAF4, TRAF6, TRANK1, TRARG1, TRBC1, TRBC2, TRDC, TRDD1, TRDJ1, TRDN, TRDV1, TRDV2, TRDV3, TREM1, TREM2, TREML1, TREML2
57. TREML4, TRGC1, TRGC2, TRGJ1, TRGV1, TRGV10, TRGV11, TRGV2, TRGV3, TRGV4, TRGV5, TRGV8, TRGV9, TRHDE, TRIB2, TRIM25, TRIM29, TRIM32, TRIM47, TRIM63, TRIO, TRIP10, TRIP4, TROAP, TRPC6, TRPM1, TRPM6, TRPM7, TRPV1, TRPV4, TRPV5, TSACC, TSC22D2, TSKS, TSPAN1, TSPAN33, TSPAN8, TSPAN9, TSPO, TSPO2, TSSK1B, TSSK2, TSSK3, TSSK6, TSTD1, TTC36, TTF1, TTN, TTR, TUBA1B
58. TUBB, TUBB1, TULP2, TULP3, TWIST2, TWSG1, TXK, TXLNB, TXNDC11, TXNDC8, TXNIP, TYMP, TYMS, TYR, TYROBP, TYRP1, UBB, UBE2C, UBE2O, UCP1, UCP2, UCP3, UGT1A8, UGT2B17, UMOD, UMODL1, UNC13A, UNC13B, UNC93A, UPB1, UPK1A, UPK1B, UPK2, UPK3A, UPK3B, UROC1, UROD, USE1, USHBP1, VAMP2, VAMP5, VASN, VCAM1, VCAN, VDR, VEGFA, VEGFC, VIL1, VIM, VIT
59. VLDLR, VPREB1, VPREB3, VPS51, VSIG2, VSIG4, VTN, VWA1, VWA5A, VWF, WASHC1, WBP1L, WDR5, WFDC1, WFDC2, WIF1, WIPF1, WNK1, WNK4, WNT1, WNT2, WNT2B, WNT5A, WNT5B, WNT6, WRN, WSB2, WT1, WWP2, XCL1, XCL2, XCR1, XDH, YAP1, ZAR1, ZBP1, ZBTB16, ZBTB32, ZBTB44, ZBTB46, ZBTB7A, ZBTB8A, ZC3H7A, ZDHHC13, ZEB2, ZFAT, ZFP36L2, ZFP42, ZFP91, ZFPM2
60. ZIC1, ZIC3, ZMYND19, ZNF165, ZNF286A, ZNF423, ZNF521, ZNRF4, ZPBP2